Reaction: (6R)-L-erythro-5,6,7,8-tetrahydrobiopterin + NADP(+) = (6R)-6-lactoyl-5,6,7,8-tetrahydropterin + H(+) + NADPH
Mass and charge balanced.

The same reaction in each source database:
- KEGG: Tetrahydrobiopterin + NADP+ <=> 6-Lactoyl-5,6,7,8-tetrahydropterin + NADPH + H+
- MetaCyc: (6R)-L-erythro-5,6,7,8-tetrahydrobiopterin + NADP+ <= (6R)-6-lactoyl-5,6,7,8-tetrahydropterin + NADPH + H+
- Rhea: (6R)-L-erythro-5,6,7,8-tetrahydrobiopterin + NADP(+) = 6-lactoyl-5,6,7,8-tetrahydropterin + NADPH + H(+)
- ModelSEED: NADP + Tetrahydrobiopterin = NADPH + H+ + 6-Lactoyl-5,6,7,8-tetrahydropterin
- VMH: h + Nicotinamide adenine dinucleotide phosphate - reduced + 6-Lactoyl-5,6,7,8-tetrahydropterin => Nicotinamide adenine dinucleotide phosphate + 5,6,7,8-tetrahydrobiopterin

Names: tetrahydrobiopterin:NADP+ oxidoreductase; Tetrahydrobiopterin:NADP+ oxidoreductase; R01813; sepiapterin reductase (L-erythro-7,8-dihydrobiopterin forming)
EC numbers: 1.1.1.153 (sepiapterin reductase (L-erythro-7,8-dihydrobiopterin forming))
Source identifiers: KEGG R01813, MetaCyc RXN-8854, Rhea 42500, ModelSEED rxn01324, VMH r0402
MetaNetX MNXR151772
